Pathway: (R)-pantothenate biosynthesis
Organism: Vibrio cholerae serotype O1 (strain ATCC 39315 / El Tor Inaba N16961)

Class: Cofactor biosynthesis

Sub-pathway: (R)-pantoate from 3-methyl-2-oxobutanoate
Step 1 of 2: 3-methyl-2-oxobutanoate hydroxymethyltransferase, gene panB (VC_0592), UniProt Q9KUD0, EC 2.1.2.11
  (6R)-5,10-methylene-5,6,7,8-tetrahydrofolate + 3-methyl-2-oxobutanoate + H2O = 2-dehydropantoate + (6S)-5,6,7,8-tetrahydrofolate [RHEA:11824]
  Cofactors: Mg(2+)
  Location: Cytoplasm
  Function: Catalyzes the reversible reaction in which hydroxymethyl group from 5,10-methylenetetrahydrofolate is transferred onto alpha-ketoisovalerate to form ketopantoate.
  Evidence for the pathway: by sequence model
Step 2 of 2: 2-dehydropantoate 2-reductase, gene panE (VC_2307), UniProt Q9KPQ9, EC 1.1.1.169
  (R)-pantoate + NADP(+) = 2-dehydropantoate + NADPH + H(+) [RHEA:16233]
  Location: Cytoplasm
  Evidence for the pathway: by similarity

Sub-pathway: (R)-pantothenate from (R)-pantoate and beta-alanine
Step 1 of 1: Pantothenate synthetase, gene panC (VC_0591), UniProt Q9KUD1, EC 6.3.2.1
  (R)-pantoate + beta-alanine + ATP = (R)-pantothenate + AMP + diphosphate + H(+) [RHEA:10912]
  Location: Cytoplasm
  Function: Catalyzes the condensation of pantoate with beta-alanine in an ATP-dependent reaction via a pantoyl-adenylate intermediate.
  Evidence for the pathway: by sequence model
